Possible Homo sapiens genes, matched automatically to the figure's text: CD40, MYD88, DAXX, RHO, TRAF2, RAC1, TAB1, EEF2K, EIF2A, TRAF6, ATF1, STAT1, ELK1, MYC

Caption: The p38 MAPK signaling pathways. Solid lines indicate signaling pathways and the proteins involved in them; dotted lines indicate the regulatory mechanisms reported in several studies, and lines with blunt ends indicate pathways inhibiting or deactivating downstream substrates. LPS: lipopolysaccharide; TGFβ: growth factor beta; TLRs: Toll-like receptors; CD40: cluster of differentiation 40 receptors; GPCRs: G-protein-coupled receptors; elF2a: eukaryotic translation initiation factor 2A; ER: endoplasmic reticulum; NF-κB: nuclear factor kappa B; TAB1: TGF-beta-activated kinase1; TRADD: tumor necrosis factor receptor type 1-associated DEATH domain protein; TRAF: tumor necrosis factor receptor (TNFR)-associated factor; Daxx: death domain-associated protein; RIP: receptor-interacting protein kinases; MyD88: myeloid differentiation primary response 88; PRAK: p38-regulated and -activated kinase; Hsp: heat shock proteins; DLK: dual leucine zipper kinase; MLK: mixed-lineage protein kinase; MEKK: MEKK kinase; MEK: MEK kinase; MKK: MK kinase; MNK: mitogen-activated protein kinase-interacting protein; TAO: thousand and one amino acids; eEF2K: eukaryotic elongation factor 2 kinase; cPLA2, cytosolic phospholipase A2; ATF: activating transcription factor; MSK: mitogen- and stress-activated protein kinase; CREB: cAMP response element–binding protein; AP-1: activator protein 1; MEF: myocyte enhancing factor; CHOP: C/EBP homologous protein, a member of the CCAAT/enhancer-binding proteins; Elk-1: erythroblast transformation specific (ETS) like-1 protein; Stat1: signal transducer and activator of transcription 1; Pax6: a paired-box protein encoded by the master gene Pax-6; Myc: a group of transcription factors coded by a regulator genes and proto-oncogene called Myc; Max: a transcription factor coded by the myc-associated factor X.
Paper: Effect of Acupuncture on the p38 Signaling Pathway in Several Nervous System Diseases: A Systematic Review. Tzu-Hsuan Wei, et al. Int J Mol Sci. 2020 Jul;21(13):4693. PMC7370084, F4
Pathway figure: P38 MAPK signaling pathways
